galactose degradation III

Organism: Mus musculus
Source: MouseCyc (gene list; steps from MetaCyc)

Reactions in order:
1. α-D-galactopyranose + ATP => H+ + α-D-galactose 1-phosphate + ADP (EC 2.7.1.6; GALACTOKIN-RXN)
2. H+ + α-D-galactose 1-phosphate + UTP => UDP-α-D-galactose + diphosphate (EC 2.7.7.10, 2.7.7.64; UTPHEXPURIDYLYLTRANS-RXN)
3. UDP-α-D-galactose <=> UDP-α-D-glucose (EC 5.1.3.2; UDPGLUCEPIM-RXN)

Genes (5): Galk1, Galk2, Gale, Ugp2, Ugdh

Identifier: PWY-3821
Synonyms: UDP-D-galatose biosynthesis (from D-galactose)
Pathway class: Detoxification
Linked pathways: UDP-α-D-glucose -> UDP-α-D-xylose biosynthesis -> sucrose biosynthesis I (from photosynthesis)
Expected taxonomic range: Embryophyta
References: PMID 9225860, 12419184, 15134748

Summary (from the reference record of this pathway):
Free galactose and its derivatives are toxic to plants even at low concentrations [Ordin57]. This has been shown to be due to the inhibition of glucose incorporation into cellulose, which in turn results in an inhibition of elongation of growth.

The molecular basis of galactose toxicity is unclear. Feeding inhibitory concentrations of external galactose to intact roots is linked to an increase in galactose-1-phosphate but a decrease of UDP-galactose. It was shown that galactose-1-phosphate can act as a competitive inhibitor of UTP:glucose-1-phosphate uridyl transferase thereby inhibiting the formation of UDP-glucose, a precursor of cellulose biosynthesis (note that it was subsequently argued that the concentration of galactose-1-phosphate used in the experiment is unlikely to be physiological [PMID 9225860].

Other studies using galactose-resistant cell lines proposed that UDP-galactose is the main toxic metabolite (resistant lines were characterized by increased levels of UDP-galactose-4-epimerase) [Maretzki78]. Irrespective of the exact mode of toxicity, plants must exercise a tight control over the levels of free galactose and its phosphorylated derivatives. Although galactose degradation is often understood to occur via the transfer of the UDP moiety of UDP-glucose to galactose-1-phosphate to form UDP-galactose (Leloir pathway, see galactose degradation I (Leloir pathway)), the degradation of galactose has also been shown to occur in plants via the conversion of galactose-1-phosphate to UDP-galactose by an uridyltransferase, using UTP as uridine diphosphate source. The uridylation of galactose-1-phosphate is followed by the epimerization of UDP-galactose into UDP-glucose which is thought to play a central role as 'branch point' metabolite (formation of glucose-1-phosphate for energy needs, synthesis of transportable sucrose, or cell-wall synthesis in developing seedlings).
